Reaction: diphosphate [side 1] + AMP [side 1] + L-Isoleucyl-tRNA(Ile) [side 1] = ATP [side 1] + L-isoleucine [side 2] + a tRNAIle [side 1]
Not balanced or not checked. Transport between compartments.
Compounds:
- diphosphate (MNXM11; chebi:33019), HO7P2, charge -3, SMILES [H]OP(=O)([O-])OP(=O)([O-])[O-]
- AMP (MNXM728294; chebi:456215), C10H12N5O7P, charge -2, SMILES NC1=NC=NC2=C1N=CN2[C@@H]1O[C@H](COP(=O)([O-])[O-])[C@@H](O)[C@H]1O
- L-Isoleucyl-tRNA(Ile) (MNXM741226; seedM:cpd12256)
- ATP (MNXM3; chebi:30616), C10H12N5O13P3, charge -4, SMILES NC1=NC=NC2=C1N=CN2[C@@H]1O[C@H](COP(=O)([O-])OP(=O)([O-])OP(=O)([O-])[O-])[C@@H](O)[C@H]1O
- L-isoleucine (MNXM728337; chebi:58045), C6H13NO2, charge 0, SMILES CC[C@H](C)[C@H]([NH3+])C(=O)[O-]
- a tRNAIle (MNXM90879; metacycM:ILE-tRNAs), C28H34N11O21P3*, charge -3, SMILES [*]OP(=O)([O-])OC[C@H]1O[C@@H](N2C=CC(N)=NC2=O)[C@H](O)[C@@H]1OP(=O)([O-])OC[C@H]1O[C@@H](N2C=CC(N)=NC2=O)[C@H](O)[C@@H]1OP(=O)([O-])OC[C@H]1O[C@@H](N2C=NC3=C(N)N=CN=C32)[C@H](O)[C@@H]1O

The same reaction in each source database:
- ModelSEED: ATP [inside] + L-Isoleucine [outside] + tRNA(Ile) [inside] = PPi [inside] + AMP [inside] + H+ [outside] + L-Isoleucyl-tRNA(Ile) [inside]

Names: Isoleucyl-tRNA synthetase, mitochondrial; ISM1; Isoleucyl-tRNA synthetase

Source identifiers: ModelSEED rxn13019
MetaNetX MNXR137289
